Organism: Homo sapiens
Assembly: Heterodimer

Components:
ITGAV (Integrin alpha-V, UniProt P06756), 1 copy
ITGB8 (Integrin beta-8, UniProt P26012), 1 copy

Reactome: R-HSA-216307
PDB structures: 6OM1, 6DJP
EMDB maps: EMD-7939
ChEMBL targets: CHEMBL3430892
Evidence: physical interaction evidence used in manual assertion (ECO:0000353); intact:EBI-25426686
References: PMID 19693543, PMID 12297042, PMID 30061598

Complex: Integrin alphav-beta8 complex
Complex Portal accession: CPX-1821
Also called: αvβ8 integrin complex; alpha-v/beta-8 integrin complex

Cell adhesion, bi-directional signaling receptor which functions as a link between the extra-cellular matrix and the cytoskeleton. Recognizes pro-TGFB1 (P01137) and pro-TGFB3 (P10600) and activates these growth factors by releasing them from the latency imposed by their surrounding prodomains. Receptor for fibronectin.

Properties: Heterodimer of an alpha and a beta subunit. The alpha subunit is composed of an heavy and a light chain linked by a disulfide bond. The ligand-binding site forms in a region at the intersection of the integrin alpha-chain beta-propeller and the betaI domain, with the alpha chain being central in determining ligand specificity.

Gene Ontology: transmembrane signaling receptor activity (GO:0004888); integrin alphav-beta8 complex (GO:0034686); cell-matrix adhesion (GO:0007160); integrin-mediated signaling pathway (GO:0007229)